A drug

Properties:
  Formula: C20H22ClN3O
  Exact mass: 355.1451
  Mol weight: 355.86

Efficacy:
  Antimalarial

Targets:
  histamine N-methyltransferase (HNMT)

Pathways of the targets:
  Histidine metabolism (ko00340)

Metabolism:
  Enzyme: CYP2C8

Class:
  Metabolizing enzyme substrate
  DG02918  CYP2C8 substrate

Name of this drug: Amodiaquine (USP/INN)
KEGG drug D02922

Classification:
  Anatomical Therapeutic Chemical (ATC) classification > P ANTIPARASITIC PRODUCTS, INSECTICIDES AND REPELLENTS > P01 ANTIPROTOZOALS > P01B ANTIMALARIALS > P01BA Aminoquinolines > P01BA06 Amodiaquine
  Drug groups > Metabolizing enzyme substrate > DG02918  CYP2C8 substrate > DG01017  Amodiaquine
  Antimicrobials > Antiparasitics > Antmalarials > Aminoquinoline
  Drug metabolizing enzymes and transporters [br08309.html] > Drug metabolizing enzymes

Comment:
  Aminoquinoline derivative
  Same as: C07626
  ATC code: P01BA06
  Chemical structure group: DG01017

Cross-references:
  CAS: 86-42-0
  PubChem: 17397079
  ChEBI: 2674
  PDB-CCD: CQA[PDBj]
  LigandBox: D02922
  NIKKAJI: J4.258G
